Phosphodiesterase inhibition leading to heart failure
Adverse outcome pathway 558, AOP-Wiki. Short name: Phosphodiesterase inhibition leading to cardiomyopathy

Abstract:
The inhibition of phosphodiesterase (PDE) enzymes in cardiomyocytes disrupts cyclic nucleotide signaling, leading to maladaptive cellular responses and the development of cardiomyopathy. PDEs play a critical role in regulating cyclic AMP (cAMP) and cyclic GMP (cGMP) levels, which are essential for maintaining calcium homeostasis and cardiac function. Phosphodiesterase inhibition results in the accumulation of cAMP, leading to the activation of protein kinase A (PKA) and hyperphosphorylation of key regulatory proteins such as ryanodine receptors (RyR2) and phospholamban (PLN). This process triggers calcium dysregulation, characterized by increased cytosolic calcium levels and sarcoplasmic reticulum (SR) calcium leakage. The resulting calcium overload causes excitation-contraction coupling dysfunction, mitochondrial calcium accumulation, and reactive oxygen species (ROS) generation, leading to oxidative stress and mitochondrial dysfunction. Chronic calcium dysregulation and oxidative damage impair cardiac contractility and initiate pathological myocardial remodeling, including fibrosis and hypertrophy. These structural changes reduce cardiac compliance and output, culminating in cardiomyopathy characterized by reduced ejection fraction, arrhythmias, and heart failure. It offers applications in drug safety evaluation, regulatory toxicology, and therapeutic development by targeting intermediate key events to mitigate cardiomyopathy progression.

Events in order:
1. Molecular initiating event: Phosphodiesterase inhibition [molecular level]
2. Key event: Increased, cyclic adenosine monophosphate [tissue level]
3. Key event: Hyperphosphorylation of ryanodine receptor (RyR2) [cellular level]
4. Key event: Increased, Intracellular Calcium overload [cellular level]
5. Key event: Decrease, Cardiac contractility [organ level]
6. Adverse outcome: Heart failure [organ level]

Causal links:
- Phosphodiesterase inhibition leads to Increased, cyclic adenosine monophosphate (adjacent, evidence high, quantitative understanding high)
- Increased, cyclic adenosine monophosphate leads to Hyperphosphorylation of ryanodine receptor (RyR2) (adjacent, evidence high, quantitative understanding moderate)
- Hyperphosphorylation of ryanodine receptor (RyR2) leads to Increased, Intracellular Calcium overload (adjacent, evidence high, quantitative understanding high)
- Increased, Intracellular Calcium overload leads to Decrease, Cardiac contractility (adjacent, evidence high, quantitative understanding moderate)
- Decrease, Cardiac contractility leads to Heart failure (adjacent, evidence moderate, quantitative understanding low)

Prototypical stressors: Milrinone; Enoximone; Roflumilast; Catecholamines; Isoproterenol; Forskolin; Lead (CAS 7439-92-1); Mercury (CAS 7439-97-6)

Taxa (evidence): human and other cells in culture (high), rodents (high), dog (high), Pig (moderate), zebrafish (moderate)
Life stages: Not Otherwise Specified (moderate)
Sex: Mixed (moderate)

Background:
The AOP: Phosphodiesterase (PDE) Inhibition Leading to Cardiomyopathy provides a mechanistic understanding of how disruption of cyclic nucleotide signaling in cardiomyocytes contributes to cardiac dysfunction and structural damage. Phosphodiesterases (PDEs) are critical enzymes that regulate the levels of cyclic AMP (cAMP) and cyclic GMP (cGMP), key secondary messengers involved in the modulation of cardiac function, particularly calcium handling and excitation-contraction coupling. Inhibition of PDEs, particularly PDE3 and PDE4 isoforms, results in the accumulation of cAMP, which activates protein kinase A (PKA). PKA hyperphosphorylates important regulatory proteins in cardiomyocytes, including ryanodine receptors (RyR2) and phospholamban (PLN). This hyperphosphorylation disrupts calcium homeostasis by increasing calcium leakage from the sarcoplasmic reticulum (SR) into the cytosol, a condition known as calcium dysregulation. Dysregulated calcium cycling leads to cytosolic calcium overload, impairing myocardial contraction and relaxation. Furthermore, excessive calcium influx into mitochondria promotes the generation of reactive oxygen species (ROS), triggering oxidative stress and mitochondrial dysfunction.

Development strategy:
1. Problem Formulation
Objective
To describe the mechanistic progression from the inhibition of PDE enzymes to cardiomyopathy.
To identify key events (KEs), key event relationships (KERs), and modulating factors influencing the pathway.
To enable regulatory applications such as chemical risk assessment, drug safety evaluation, and therapeutic development.
2. Identification of Key Events (KEs)
The pathway starts with the Molecular Initiating Event (MIE) of PDE inhibition and progresses through several KEs to the adverse outcome (AO)
3. Identification of Prototypical Stressors
Pharmacological PDE Inhibitors:
PDE3 inhibitors (e.g., milrinone, enoximone).
PDE4 inhibitors (e.g., roflumilast).
4. Development of Quantitative Models
Build dose-response models linking PDE inhibition to downstream events such as cAMP accumulation, calcium dysregulation, and myocardial remodeling.
Use computational simulations to predict thresholds and time courses for KEs.

Overall assessment:
Aspect | Evaluation
Biological Plausibility | Strong: Mechanisms are well-established and consistent with cardiac physiology.
Empirical Evidence | Robust: Extensive data support most KEs and KERs, particularly early events.
Quantitative Understanding | Moderate: Dose-response relationships are documented for early events; later stages need further refinement.
Modulating Factors | Identified: Genetic predispositions, age, comorbidities, and drug interactions influence progression.
Regulatory Relevance | High: Applicable for assessing environmental risks, and therapeutic strategies.

Domain of applicability:
Domain | Description
Taxonomy | Highly applicable to humans, rodents, canines, and pigs; moderately relevant to zebrafish.
Life Stage | Most relevant to adults and elderly; moderately applicable to neonates and pediatric populations.
Sex | Relevant to both sexes, with potential hormonal modulation influencing outcomes.
Molecular Context | Focuses on cardiac PDE isoforms (PDE3, PDE4) and their role in cyclic nucleotide signaling.
Stressors | Pharmacological PDE inhibitors, catecholamine surges, and potentially environmental PDE-disrupting agents.

Essentiality of the key events:
Key Event | Essentiality | Supporting Evidence
MIE: PDE Inhibition | High | Directly initiates the cascade leading to cAMP accumulation and downstream effects.
KE1: Increased cAMP Levels | High | Required for PKA activation and subsequent signaling events.
KE2: Hyperphosphorylation of ryanodine receptor RyR2 | High | Necessary for RyR2 and PLN hyperphosphorylation, leading to calcium dysregulation.
KE3: Increased cytosolic Calcium level | High | Central to contractile dysfunction, oxidative stress, and mitochondrial damage.
KE5: Impaired Contractility | Moderate | Critical for initiating remodeling but reversible with early intervention.
AO: Cardiomyopathy | Endpoint | Final outcome of sustained structural and functional deterioration.

Weight of evidence:
1. MIE: Inhibition of PDE Enzymes
Essentiality: High
PDEs are crucial for degrading cyclic AMP (cAMP) and cyclic GMP (cGMP), which regulate signaling pathways in cardiomyocytes. Their inhibition directly initiates the cascade of events leading to cardiomyopathy.
Evidence:
PDE inhibitors (e.g., milrinone, roflumilast) consistently increase cAMP levels in a dose-dependent manner.
Genetic or pharmacological PDE knockouts in experimental models reproduce the downstream effects of calcium dysregulation and myocardial remodeling.
2. KE1: Increased cAMP Levels
Essentiality: High
Elevated cAMP is necessary for activating protein kinase A (PKA), which mediates the phosphorylation of key calcium-handling proteins.
Evidence:
Experimental studies show that increases in cAMP levels correlate with PKA activation and RyR2 hyperphosphorylation.
Pharmacological reduction of cAMP (e.g., through PDE overexpression or cAMP inhibitors) prevents downstream events such as cytosolic calcium increases
3. KE2: Hyperphosphorylation of ryanodine receptor RyR2
Essentiality: High
PKA-mediated hyperphosphorylation of RyR2 and phospholamban (PLN) disrupts calcium handling, leading to calcium leakage from the sarcoplasmic reticulum (SR).
Evidence:
RyR2 hyperphosphorylation causes SR calcium leakage in cardiomyocytes treated with PDE inhibitors.
Blocking PKA activation (e.g., with PKA inhibitors) prevents calcium dysregulation and improves cardiac contractility in experimental models.
4. KE3: Increased Cytosolic Calcium Level
Essentiality: High
Calcium dysregulation is a central event that disrupts excitation-contraction coupling, impairs myocardial contractility, and induces oxidative stress.
Evidence:
Calcium imaging studies confirm that PDE inhibitors increase cytosolic calcium levels and impair calcium cycling.
Pharmacological interventions that stabilize calcium handling (e.g., RyR2 stabilizers, SERCA activators) mitigate downstream effects, including mitochondrial dysfunction and contractile impairment.
5. KE4: Impaired Cardiac Contractility
Essentiality: Moderate
Impaired contractility places sustained stress on the myocardium, triggering remodeling processes. However, interventions targeting earlier KEs (e.g., calcium dysregulation) can prevent contractile dysfunction.
Evidence:
Echocardiographic studies in animal models of PDE inhibition show reduced cardiac output and ejection fraction as early indicators of contractile impairment.
Supportive therapies (e.g., inotropes) temporarily restore contractility but do not prevent structural remodeling.
6. AO: Cardiomyopathy
Essentiality: Endpoint
Cardiomyopathy is the cumulative result of the prior key events and represents the terminal adverse outcome in this pathway.
Evidence:
Clinical data from patients treated with PDE inhibitors (e.g., milrinone) highlight the development of heart failure and structural remodeling consistent with cardiomyopathy.

Known modulating factors:
Modulating Factor (MF) | Influence or Outcome | KER(s) involved
Genetic Variants Age Sex Electrolyte Imbalances Chemical Interactions | Exacerbate calcium dysregulation and oxidative stress through RyR2/PLN dysfunction Reduces compensatory mechanisms, amplifying calcium and contractile dysfunction. Hormonal differences modulate susceptibility to calcium dysregulation and remodeling. Hypokalemia and hypercalcemia worsen calcium dysregulation and contractile impairment. β-agonists raises cAMP levels | Increased cAMP → PKA Activation → Calcium Dysregulation Calcium Dysregulation → Impaired Contractility PKA Activation → Calcium Dysregulation Calcium Dysregulation → Contractility PDE Inhibition → Increased cAMP; cAMP → PKA Activation

Quantitative considerations:
- Build dose-response models linking PDE inhibition to downstream events such as cAMP accumulation, calcium dysregulation, and myocardial remodeling.
- Use computational simulations to predict thresholds and time courses for KEs.
- In Vitro Studies:
- Experiments using cardiomyocyte cultures to study the effects of PDE inhibitors on cAMP levels, calcium handling, and contractility.
- In Vivo Studies:
- Animal models of PDE inhibitor-induced cardiac dysfunction and myocardial remodeling.
- Clinical Data:
- Observations from patients treated with PDE inhibitors (e.g., milrinone) showing cardiotoxic effects.
- Computational Models:
- Simulations of cyclic nucleotide signaling and calcium dynamics under PDE inhibition.

Potential applications:
This Adverse Outcome Pathway (AOP) is supported by robust biological plausibility and empirical evidence from in vitro, in vivo, and clinical studies. Modulating factors, including genetic predispositions (e.g., RyR2 mutations), aging, sex, and comorbidities (e.g., hypertension, diabetes), influence the severity and progression of cardiotoxic outcomes. This AOP offers broad applicability across regulatory toxicology, drug safety evaluation, and therapeutic development. It provides a mechanistic framework for identifying and assessing the risks of PDE inhibitors, guiding preclinical and clinical drug testing, and developing targeted therapies to mitigate cardiotoxic effects. By focusing on key events such as calcium dysregulation and oxidative stress, this AOP also supports the design of combination therapies and personalized medicine strategies to prevent the progression to cardiomyopathy.

References:
Degerman E, Belfrage P, Manganiello VC. Structure, localization, and regulation of cAMP-specific phosphodiesterase (PDE3). Journal of Biological Chemistry. 1997;272(12):6823–6826.
Movsesian MA, Smith CJ, Krall J. PDE3 inhibitors: A review of their mechanism of action and role in heart failure therapy. Current Heart Failure Reports. 2009;6(1):6–13.
Lehnart SE, Wehrens XHT, Laitinen PJ, et al.. Sudden death in familial polymorphic ventricular tachycardia associated with calcium release channel (ryanodine receptor) leak. Circulation Research. 2004;94(12):e21–e27.
Marks AR. Calcium cycling proteins and heart failure: Mechanisms and therapeutics. Journal of Clinical Investigation. 2013;123(1):46–52.
Baillie GS, Tejeda GS, Kelly MP. Therapeutic targeting of 3′,5′-cyclic nucleotide phosphodiesterases: Inhibition and beyond. Nature Reviews Drug Discovery. 2019;18(10):770–796.
Zhou Q, Zhou Y, Chen L, et al.. Oxidative stress-induced calpain activation contributes to hyperphosphorylation of RyR2 in cardiac hypertrophy. Circulation Research. 2017;121(12):1252–1265
Hasenfuss G, Maier LS. Mechanism of action of the new inotropic drug levosimendan. European Heart Journal Supplements. 2008;10(suppl A):A2–A10.
Fukushima A, Lopaschuk GD. Cardiac fatty acid oxidation in heart failure associated with obesity and diabetes. Biochimica et Biophysica Acta (BBA) - Molecular Basis of Disease. 2016;1862(10):2270–2276
Smith CJ, Teitgen AM, Movsesian MA. PDE3 inhibition in dilated cardiomyopathy: Current clinical uses and future perspectives. Current Opinion in Cardiology. 2010;25(2):151–155.
Wang SQ, Song LS, Lakatta EG, Cheng H. Ca2+ signalling between single L-type Ca2+ channels and ryanodine receptors in heart cells. Nature. 2001;410(6828):592–596.